Transferred to 1.14.14.147
EC 1.14.13.112
Class: Oxidoreductases > Acting on paired donors, with incorporation or reduction of molecular oxygen > With NADH or NADPH as one donor, and incorporation of one atom of oxygen into the other donor

[Comment]
  Transferred entry: 3-epi-6-deoxocathasterone 23-monooxygenase. Now EC 1.14.14.147, 3-epi-6-deoxocathasterone 23-monooxygenase

[History]
  EC 1.14.13.112 created 2010, deleted 2018
